Caption: Diagram of the steroid synthesis pathway showing the steps where ketoconazole inhibits synthesis.
Paper: Posaconazole-Induced Adrenal Insufficiency in a Case of Chronic Myelomonocytic Leukemia. Ann Miller, et al. Case Rep Endocrinol. 2018;2018:2170484. PMC5820546, F1
Pathway figure: Diagram of the steroid synthesis pathway showing the steps where ketoconazole inhibits synthesis
